Azetidinecarboxylic Acid
Rattus norvegicus, Comparative Toxicogenomics Database, MeSH D001383

Effects on cell and tissue processes:
- Azetidinecarboxylic Acid results in decreased cell population proliferation, in Embryonic Structures, Lung, Fibroblasts (PMID 3669616)
- Azetidinecarboxylic Acid results in decreased regulation of organ growth, in Embryonic Structures, Lung (PMID 3669616)
